Reaction: 1-18:1(9Z)-2-lysophosphatidylcholine (MNXM1091652) + octadecanoate (MNXM236) = Phosphatidylcholine(18:1(9Z)/18:0) (MNXM1093765) + H2O (WATER)
Not balanced or not checked.
Compounds:
- 1-18:1(9Z)-2-lysophosphatidylcholine (MNXM1091652; biggM:1agpc181)
- octadecanoate (MNXM236; chebi:25629), C18H35O2, charge -1, SMILES CCCCCCCCCCCCCCCCCC(=O)[O-]
- Phosphatidylcholine(18:1(9Z)/18:0) (MNXM1093765; biggM:pc1819Z180)
- H2O (WATER; mnx:WATER), H2O, charge 0, SMILES [H]O[H]

The same reaction in each source database:
- BiGG: H+ + Octadecanoate (n-C18:0) + 1-18:1(9Z)-2-lysophosphatidylcholine = H2O H2O + Phosphatidylcholine(18:1(9Z)/18:0)

Names: Phospholipase A2 (18:1(9Z)/18:0) (phosphatidylcholine)

Source identifiers: BiGG PLA2PC_OLE_STC_c
MetaNetX MNXR160919
